Curated model of A. baumannii ATCC 19606 (BioModels MODEL2406250008): Pyruvate metabolism; rn01100 Metabolic pathways
Organism: Acinetobacter baumannii ATCC 19606 = CIP 70.34 = JCM 6841
1 reaction and 1 gene.

1. (S)-Lactate:ferricytochrome-c 2-oxidoreductase, EC 1.1.2.3
   (S)-Lactate + 2 Ferricytochrome c <-> Pyruvate + 2 Ferrocytochrome c + 2 H+  (cytoplasm)
   Genes: PROKKA_01035